1',3'-bis-[1-acyl-sn-glycero-3-phospho]-glycerol (cpd40547) in ModelSEED biochemistry

formula C11H18O15P2R2, charge -2; SMILES *C(=O)OC[C@@H](O)COP(=O)([O-])OCC(O)COP(=O)([O-])OC[C@H](O)COC(*)=O

Synonyms: sn-1(1')-diacyl-lysocardiolipin; DLCL; DLCL(2-); a 2,2'-dilysocardiolipin; diacylated CL; dilyso-CL; dilysocardiolipin(2-)

MetaCyc CPD-22317; ChEBI 75137

Formed in:
- H2O + 1'-[1,2-diacyl-sn-glycero-3-phospho],3'-[1-acyl-sn-glycero-3-phospho]-glycerol <=> Carboxylic acid + 1',3'-bis-[1-acyl-sn-glycero-3-phospho]-glycerol (rxn51948)
- 2 1'-[1,2-diacyl-sn-glycero-3-phospho],3'-[1-acyl-sn-glycero-3-phospho]-glycerol <=> a cardiolipin + 1',3'-bis-[1-acyl-sn-glycero-3-phospho]-glycerol (rxn56396)
Consumed in:
- Oleoyl-CoA + 1',3'-bis-[1-acyl-sn-glycero-3-phospho]-glycerol <=> CoA + 1'-[1-acyl-2-(9Z)-octadecenoyl-sn-glycero-3-phospho],3'-[1-acyl,2-hydroxy-sn-glycero-3-phospho]-glycerol (rxn50687)
- Lauroyl-CoA + 1',3'-bis-[1-acyl-sn-glycero-3-phospho]-glycerol <=> CoA + 1'-[1-acyl-2-dodecanoyl-sn-glycero-3-phospho],3'-[1-acyl,2-hydroxy-sn-glycero-3-phospho]-glycerol (rxn50701)
- Linoleoyl-CoA + 1',3'-bis-[1-acyl-sn-glycero-3-phospho]-glycerol <=> CoA + 1'-[1-acyl-2-(9Z,12Z)-octadecadienoyl-sn-glycero-3-phospho],3'-[1-acyl,2-hydroxy-sn-glycero-3-phospho]-glycerol (rxn50702)
- Palmitoyl-CoA + 1',3'-bis-[1-acyl-sn-glycero-3-phospho]-glycerol <=> CoA + 1'-[1-acyl-2-hexadecanoyl-sn-glycero-3-phospho],3'-[1-acyl,2-hydroxy-sn-glycero-3-phospho]-glycerol (rxn50703)
- strcoa + 1',3'-bis-[1-acyl-sn-glycero-3-phospho]-glycerol <=> CoA + 1'-[1-acyl-2-octadecanoyl-sn-glycero-3-phospho],3'-[1-acyl,2-hydroxy-sn-glycero-3-phospho]-glycerol (rxn50704)
- Octanoyl-CoA + 1',3'-bis-[1-acyl-sn-glycero-3-phospho]-glycerol <=> CoA + 1'-[1-acyl-2-octanoyl-sn-glycero-3-phospho],3'-[1-acyl,2-hydroxy-sn-glycero-3-phospho]-glycerol (rxn50841)
- Arachidonyl-CoA + 1',3'-bis-[1-acyl-sn-glycero-3-phospho]-glycerol <=> CoA + 1'-[1-acyl-2-(5Z,8Z,11Z,14Z)-eicosatetraenoyl-sn-glycero-3-phospho],3'-[1-acyl,2-hydroxy-sn-glycero-3-phospho]-glycerol (rxn50844)
- an acyl-CoA + 1',3'-bis-[1-acyl-sn-glycero-3-phospho]-glycerol <=> CoA + 1'-[1,2-diacyl-sn-glycero-3-phospho],3'-[1-acyl-sn-glycero-3-phospho]-glycerol (rxn50986)